EC 1.5.1.3: dihydrofolate reductase (BRENDA) (part 16 of 34)
Reaction: 5,6,7,8-tetrahydrofolate + NADP+ = 7,8-dihydrofolate + NADPH + H+

IC50 (continued):
- 0.0000012 mM for 6-([[2-methoxy-5-(trifluoromethyl)phenyl](methyl)amino]methyl)-5-methylpyrido[2,3-d]pyrimidine-2,4-diamine; Mycobacterium avium [Bag 2009]
- 0.0000012 mM for methotrexate (IC50: 1.2 nM); Homo sapiens [White 2004]
- 0.0000014 mM for 6-[[(2,5-diethoxyphenyl)(methyl)amino]methyl]-5-methylpyrido[2,3-d]pyrimidine-2,4-diamine; Mycobacterium avium [Bag 2009]
- 0.0000015 mM for 6-[2-(3,5-dimethoxyphenyl)ethyl]-5-methylpyrido[2,3-d]pyrimidine-2,4-diamine; Mycobacterium avium [Bag 2009]
- 0.0000015 mM for 6-[[(3,4-dimethoxyphenyl)sulfanyl]methyl]-5-methylpyrido[2,3-d]pyrimidine-2,4-diamine; Mycobacterium avium [Bag 2009]
- 0.00000165 mM for N-[4-[2-(2,4-diaminoquinazolin-6-yl)ethyl]-2-fluorobenzoyl]-4-methylideneglutamic acid; Homo sapiens [McGuire 2009]
- 0.0000018 mM for 2,4-diamino-5-[3-(3-methoxy-5-phenylphenyl)but-1-ynyl]-6-methylpyrimidine; Cryptosporidium hominis [Bolstad 2008]
- 0.0000018 mM for N-[4-[2-(2,4-diaminopyrido[3,2-d]pyrimidin-6-yl)ethyl]benzoyl]-4-methylideneglutamic acid; Homo sapiens [McGuire 2009]
- 0.0000021 mM for 2,4-diamino-5-[3-(3-methoxy-5-(2,6-dimethylphenyl)phenyl)but-1-ynyl]-6-methylpyrimidine; Cryptosporidium hominis [Bolstad 2008]
- 0.0000021 mM for 2,4-diamino-5-[3-(3-methoxy-5-(2-methylphenyl)phenyl)but-1-ynyl]-6-methylpyrimidine; Cryptosporidium hominis [Bolstad 2008]
- 0.0000021 mM for N-(4-[(2-amino-6-ethyl-4-oxo-3,4-dihydrothieno[2,3-d ]pyrimidin-5-yl)thio]benzoyl)-L-glutamic acid (pH 7.0, 37°C); Toxoplasma gondii [Gangjee 2009b]
- 0.0000022 mM for 2-amino-6-ethyl-5-(2-naphthylthio)thieno[2,3-d ]pyrimidin-4(3H)-one (pH 7.0, 37°C); Homo sapiens [Gangjee 2009b]
- 0.0000022 mM for methotrexate (pH 6, 25°C); Brugia malayi [Tobias 2018]
- 0.0000025 mM for 2,4-diamino-6-[N-(alpha-naphthyl)-N-ethylamino]quinazoline; Pneumocystis carinii [Gangjee 2008d]
- 0.0000026 mM for 2-amino-6-ethyl-5-(phenylsulfanyl)thieno[2,3-d]pyrimidin-4(3H)-one (pH 7.0, 37°C); Homo sapiens [Gangjee 2009b]
- 0.0000027 mM for 6-[[(3-methoxyphenyl)sulfanyl]methyl]-5-methylpyrido[2,3-d]pyrimidine-2,4-diamine; Mycobacterium avium [Bag 2009]
- 0.0000027 mM for N-([5-[2-(2,4-diaminoquinazolin-6-yl)ethyl]-2,3-dihydrothiophen-2-yl]carbonyl)-4-methylideneglutamic acid; Homo sapiens [McGuire 2009]
- 0.0000028 mM for 2-amino-5-[(3,5-dichlorophenyl)sulfanyl]-6-ethylthieno[2,3-d ]-pyrimidin-4(3H)-one (pH 7.0, 37°C); Escherichia coli [Gangjee 2009b]
- 0.0000028 mM for 6-[[(2,5-dimethoxyphenyl)amino]methyl]-5-ethylpyrido[2,3-d]pyrimidine-2,4-diamine; Mycobacterium avium [Bag 2009]
- 0.000003 mM for 2-amino-5-[(3-chlorophenyl)sulfanyl]-6-ethylthieno[2,3-d ]pyrimidin-4(3H)-one (pH 7.0, 37°C); Escherichia coli [Gangjee 2009b]
- 0.000003 mM for trimetrexate (37°C); Rattus norvegicus [Gangjee 2008a]
- 0.0000031 mM for 5-ethyl-6-[[(2-methoxy-5-methylphenyl)amino]methyl]pyrido[2,3-d]pyrimidine-2,4-diamine; Mycobacterium avium [Bag 2009]
- 0.0000031 mM for methotrexate (pH 6.0, 25°C recombinant His-tagged enzyme); Brugia malayi [Perez-Abraham 2016]
- 0.00000311 mM for 2,4-diamino-5-propyl-6-arylthio-7H-pyrrolo[2,3-d]pyrimidine (37°C); Pneumocystis carinii [Gangjee 2008a]
- 0.0000036 mM for 2,4-diamino-6-[N-(benzyl)-N-ethylamino]quinazoline; Toxoplasma gondii [Gangjee 2008d]
- 0.0000036 mM for 6-[[(4-chlorophenyl)sulfanyl]methyl]-5-methylpyrido[2,3-d]pyrimidine-2,4-diamine; Mycobacterium avium [Bag 2009]
- 0.0000037 mM for 2,4-diamino-6-[N-(2,5-dimethoxybenzyl)-N-ethylamino]quinazoline; Toxoplasma gondii [Gangjee 2008d]
- 0.0000038 mM for 6-[[(2-chloro-4,6-dimethylphenyl)amino]methyl]-5-methylpyrido[2,3-d]pyrimidine-2,4-diamine; Mycobacterium avium [Bag 2009]
- 0.0000039 mM for 6-[[(3-chlorophenyl)sulfanyl]methyl]-5-methylpyrido[2,3-d]pyrimidine-2,4-diamine; Mycobacterium avium [Bag 2009]
- 0.0000045 mM for 5-methyl-6-[[(3,4,5-trimethoxyphenyl)sulfanyl]methyl]pyrido[2,3-d]pyrimidine-2,4-diamine; Mycobacterium avium [Bag 2009]
- 0.0000046 mM for 5-methyl-6-[(naphthalen-2-ylsulfanyl)methyl]pyrido[2,3-d]pyrimidine-2,4-diamine; Mycobacterium avium [Bag 2009]
- 0.0000048 mM for 2,4-diamino-5-isopropyl-6-arylthio-7H-pyrrolo[2,3-d]pyrimidine (37°C); Pneumocystis carinii [Gangjee 2008a]
- 0.0000053 mM for 6-[[(4-bromo-2,6-dimethylphenyl)amino]methyl]-5-methylpyrido[2,3-d]pyrimidine-2,4-diamine; Mycobacterium avium [Bag 2009]
- 0.0000055 mM for 2,4-diamino-5-[3-(3-methoxy-5-(2,6-dimethylphenyl)phenyl)but-1-ynyl]-6-methylpyrimidine; [Candida] glabrata [Liu 2009]
- 0.0000063 mM for N6-(2,5-dimethoxybenzyl)-N6-methylpyrido[2,3-d]pyrimidine-2,4,6-triamine; Toxoplasma gondii [Gangjee 2008d]
- 0.0000064 mM for 2,4-diamino-5-[3-(3-methoxy-5-(4-methoxyphenyl)phenyl)but-1-ynyl]-6-methylpyrimidine; [Candida] glabrata [Liu 2009]
- 0.0000066 mM for pemetrexed (pH 7.0, 37°C); Homo sapiens [Gangjee 2009b]
- 0.0000069 mM for 2,4-diamino-6-[N-(2,3,5-trichlorobenzyl)-N-ethylamino]quinazoline; Pneumocystis carinii [Gangjee 2008d]
- 0.0000072 mM for 2,4-diamino-6-[N-(beta-naphthyl)-N-ethylamino]quinazoline; Pneumocystis carinii [Gangjee 2008d]
- 0.0000073 mM for 2,4-diamino-5-[3-(3-methoxy-5-(6-methylphenyl)phenyl)but-1-ynyl]-6-methylpyrimidine; [Candida] glabrata [Liu 2009]
- 0.0000073 mM for 2,4-diamino-6-[N-(2,5-dimethoxybenzyl)-N-cyclopropyl methylamino]quinazoline; Toxoplasma gondii [Gangjee 2008d]
- 0.0000073 mM for 5-[3-(5-methoxybiphenyl-3-yl)but-1-yn-1-yl]-6-methylpyrimidine-2,4-diamine; [Candida] glabrata [Liu 2009]
- 0.0000074 mM for 2,4-diamino-5-[3-(3-methoxy-4-(2,6-dimethylphenyl)phenyl)but-1-ynyl]-6-methylpyrimidine; Cryptosporidium hominis [Bolstad 2008]
- 0.0000075 mM for aminopterin (pH 6, 25°C); Brugia malayi [Tobias 2018]
- 0.0000078 mM for 2,4-diamino-6-[N-(alpha-naphthyl)-N-ethylamino]quinazoline; Toxoplasma gondii [Gangjee 2008d]
- 0.000008 mM for N-(4-[(2-amino-6-methyl-4-oxo-3,4-dihydrothieno[2,3-d ]pyrimidin-5-yl)thio]benzoyl)-L-glutamic acid (pH 7.0, 37°C); Toxoplasma gondii [Gangjee 2009b]
- 0.000008 mM for N-(4-[(2-amino-6-methyl-4-oxo-3,4-dihydrothieno[2,3-d]pyrimidin-5-yl)sulfanyl]benzoyl)-L-glutamic acid; Toxoplasma gondii [Gangjee 2008c]
- 0.0000081 mM for 2-amino-5-[(3,4-dichlorophenyl)thio]-6-ethylthieno[2,3-d ]pyrimidin-4(3H)-one (pH 7.0, 37°C); Toxoplasma gondii [Gangjee 2009b]
- 0.0000083 mM for methotrexate (IC50: 8.3 nM); Mycobacterium tuberculosis [White 2004]
- 0.0000084 mM for 2-amino-6-ethyl-5-(2-naphthylthio)thieno[2,3-d ]pyrimidin-4(3H)-one (pH 7.0, 37°C); Toxoplasma gondii [Gangjee 2009b]
- 0.0000088 mM for methotrexate; Escherichia coli [Gangjee 2008c]
- 0.000009 mM for 2-amino-5-[(4-chlorophenyl)sulfanyl]-6-ethylthieno[2,3-d]pyrimidin-4(3H)-one (pH 7.0, 37°C); Toxoplasma gondii [Gangjee 2009b]
- 0.000009 mM for 6-([(2-butoxy-5-ethoxyoxyphenyl)amino]methyl)-5-methylpyrido[2,3-d]pyrimidine-2,4-diamine; Mycobacterium tuberculosis [da Cunha 2008]
- 0.0000095 mM for 2,4-diamino-6-[N-(2,5-dimethoxybenzyl)-N-propylamino]quinazoline; Toxoplasma gondii [Gangjee 2008d]
- 0.00000973 mM for N-[4-[(2,4-diamino-5-methyl-furo[2,3-d]pyrimidin-6-yl)-thio]-benzoyl]-L-glutamic acid (37°C, pH not specified in the publication); Mycobacterium avium [Gangjee 2010]
- 0.0000099 mM for 2,4-diamino-6-[N-(2,5-dimethoxybenzyl)-N-ethylamino]quinazoline; Pneumocystis carinii [Gangjee 2008d]
- 0.00001 mM for 2,4-diamino-5-[3-(3-methoxy-5-(2,6-diisopropylphenyl)phenyl)-but-1-ynyl]-6-methylpyrimidine; Cryptosporidium hominis [Bolstad 2008]
- 0.00001 mM for 2,4-diamino-5-[3-(3-methoxy-5-(4-tertbutylphenyl)phenyl)but-1-ynyl]-6-methylpyrimidine; [Candida] glabrata [Liu 2009]
- 0.00001 mM for pyrimethamine (mutant N51I/C59R/N108S/I164L, pH 7.0); Plasmodium falciparum [Japrung 2007]
- 0.00001 mM for trimethoprim; Escherichia coli [Gangjee 2008c]
- 0.000011 mM for 2,4-diamino-5-[3-(3,4,5-trimethoxyphenyl)pent-1-ynyl]-6-methylpyrimidine; [Candida] glabrata [Liu 2009]
- 0.000011 mM for methotrexate (37°C); Toxoplasma gondii [Gangjee 2008a]
- 0.000012 mM for 2,4-diamino-6-[N-(beta-naphthyl)-N-ethylamino]quinazoline; Toxoplasma gondii [Gangjee 2008d]
- 0.000012 mM for 2-amino-5-[(3-chlorophenyl)sulfanyl]-6-ethylthieno[2,3-d ]pyrimidin-4(3H)-one (pH 7.0, 37°C); Toxoplasma gondii [Gangjee 2009b]
- 0.0000125 mM for N-[4-[2-(2,4-diamino-7H-pyrrolo[2,3-d]pyrimidin-5-yl)ethyl]benzoyl]-4-methylideneglutamic acid; Homo sapiens [McGuire 2009]
- 0.000013 mM for 2-amino-5-[(4-bromophenyl)sulfanyl]-6-ethylthieno[2,3-d ]pyrimidin-4(3H)-one (pH 7.0, 37°C); Toxoplasma gondii [Gangjee 2009b]
- 0.000014 mM for 2-amino-5-[(2,5-dimethoxyphenyl)sulfanyl]-6-ethylthieno[2,3-d ]pyrimidin-4(3H)-one (pH 7.0, 37°C); Toxoplasma gondii [Gangjee 2009b]
- 0.000014 mM for 2-amino-5-[(3,5-dichlorophenyl)sulfanyl]-6-ethylthieno[2,3-d ]-pyrimidin-4(3H)-one (pH 7.0, 37°C); Toxoplasma gondii [Gangjee 2009b]
- 0.000014 mM for aminopterin (pH 6, 25°C); Wuchereria bancrofti [Tobias 2018]
- 0.0000145 mM for methotrexate (IC50: 14.5 nM); Moritella profunda [Xu 2003]
- 0.000015 mM for 5-[3-(5-methoxy-3',5'-dimethyl[1,1'-biphenyl]-3-yl)but-1-yn-1-yl]-6-methylpyrimidine-2,4-diamine (pH 7.0, 22°C); Klebsiella pneumoniae [Lamb 2014]
- 0.000015 mM for methotrexate; Bacillus anthracis [Bourne 2009]
- 0.000016 mM for 2,4-diamino-5-[3-(3-methoxy-4-(2,6-diisopropylphenyl)phenyl)-but-1-ynyl]-6-methylpyrimidine; Cryptosporidium hominis [Bolstad 2008]
- 0.000016 mM for 5-methyl-6-[[(3-methylphenyl)sulfanyl]methyl]pyrido[2,3-d]pyrimidine-2,4-diamine; Mycobacterium avium [Bag 2009]
- 0.000016 mM for 6-ethyl-5-[3-[3-methoxy-5-(pyridin-4-yl)phenyl]but-1-yn-1-yl]pyrimidine-2,4-diamine (pH 7.0, 22°C); Klebsiella pneumoniae [Lamb 2014]
- 0.000016 mM for N7-methyl-N7-(1-[tricyclo[4.4.0.02,5]deca-1(10),2(5),6,8-tetraen-7-yl]ethyl)pyrimido[4,5-d]pyrimidine-2,4,7-triamine (pH 7.0, 37°C); Escherichia coli [Banjanac 2009]
- 0.000017 mM for 2-amino-6-ethyl-5-(pyridin-4-ylsulfanyl)thieno[2,3-d ]pyrimidin-4(3H)-one (pH 7.0, 37°C); Toxoplasma gondii [Gangjee 2009b]
- 0.000017 mM for 6-methyl-5-[3-(3,4,5-trimethoxyphenyl)prop-1-yn-1-yl]pyrimidine-2,4-diamine; [Candida] glabrata [Liu 2009]
- 0.000018 mM for 5-(3,4,5-trimethoxy-benzyl)-pyrimidine-2,4-diamine (IC50: 18 nM, 0.03 mM 7,8-dihydrofolate); Escherichia coli [Zolli-Juran 2003]
- 0.000018 mM for methotrexate (pH 6, 25°C); Wuchereria bancrofti [Tobias 2018]
- 0.000019 mM for 2,4-diamino-5-[3-(3-methoxy-4-phenylphenyl)but-1-ynyl]-6-methylpyrimidine; Cryptosporidium hominis [Bolstad 2008]
- 0.000019 mM for 2,4-diamino-6-[N-(2,3,5-trichlorobenzyl)-N-ethylamino]quinazoline; Toxoplasma gondii [Gangjee 2008d]
- 0.000019 mM for 2,4-diamino-6-[N-(beta-naphthyl)-N-propylamino]quinazoline; Toxoplasma gondii [Gangjee 2008d]
- 0.00002 mM for methotrexate; Homo sapiens [Gangjee 2008c]
- 0.00002 mM for methotrexate (37°C); Homo sapiens [Gangjee 2008b]
- 0.00002 mM for N-(4-[(2-amino-6-methyl-4-oxo-3,4-dihydrothieno[2,3-d]pyrimidin-5-yl)sulfanyl]benzoyl)-L-glutamic acid; Homo sapiens [Gangjee 2008c]
- 0.000021 mM for 2,4-diamino-6-[N-(benzyl)-N-ethylamino]quinazoline; Pneumocystis carinii [Gangjee 2008d]
- 0.000022 mM for 2-amino-5-[(3,4-dichlorophenyl)thio]-6-ethylthieno[2,3-d ]pyrimidin-4(3H)-one (pH 7.0, 37°C); Escherichia coli [Gangjee 2009b]
- 0.000022 mM for N-(4-[[(2,4-diaminopteridin-6-yl)methyl](methyl)amino]benzoyl)glutamic acid (pH and temperature not specified in the publication); Homo sapiens [Garro Martinez 2017]
- 0.0000225 mM for 4-((5-[(2,4-diaminopyrimidin-5-yl)methyl]-2,3-dimethoxyphenyl)ethynyl)benzoic acid (pH 7.0); Trypanosoma cruzi [Schormann 2008]
- 0.000023 mM for 6-([(2,5-dipropoxyphenyl)amino]methyl)-5-methylpyrido[2,3-d]pyrimidine-2,4-diamine; Mycobacterium tuberculosis [da Cunha 2008]
- 0.000023 mM for 6-([(2-ethoxy-5-butoxyphenyl)amino]methyl)-5-methylpyrido[2,3-d]pyrimidine-2,4-diamine; Mycobacterium tuberculosis [da Cunha 2008]
- 0.000023 mM for 6-[[(2,5-dimethoxyphenyl)sulfanyl]methyl]-5-methylpyrido[2,3-d]pyrimidine-2,4-diamine; Mycobacterium avium [Bag 2009]
- 0.000023 mM for 6-ethyl-5-[3-[3-methoxy-5-(pyrimidin-5-yl)phenyl]prop-1-yn-1-yl]pyrimidine-2,4-diamine (pH 7.0, 22°C); Klebsiella pneumoniae [Lamb 2014]
- 0.000023 mM for N-(4-[(2-amino-6-methyl-4-oxo-3,4-dihydro-5H-pyrrolo[3,2-d]pyrimidin-5-yl)methyl]benzoyl)-L-glutamic acid (37°C); Toxoplasma gondii [Gangjee 2008b]
- 0.000023 mM for trimethoprim (pH 7.0, 25°C, wild-type enzyme); Staphylococcus aureus [Frey 2009]
- 0.0000238 mM for ethyl 4-(5-[(2,4-diamino-6-quinazolinyl)methyl]amino-2-methoxyphenoxy) butanoate (pH 7, 22.6°C); Trypanosoma cruzi [Schormann 2010]
- 0.000024 mM for 2-amino-5-[(3,5-dimethoxyphenyl)sulfanyl]-6-ethylthieno[2,3-d ]pyrimidin-4(3H)-one (pH 7.0, 37°C); Toxoplasma gondii [Gangjee 2009b]
- 0.000024 mM for pyrimethamine (pH 10.5, 22°C); Trypanosoma brucei brucei [Tassone 2021]
- 0.000025 mM for 2,4-diamino-6-[N-(2,5-dimethoxybenzyl)-N-cyclopropyl methylamino]quinazoline; Pneumocystis carinii [Gangjee 2008d]
- 0.000025 mM for 2,4-diamino-6-[N-(beta-naphthyl)-N-cyclopropyl methylamino]-quinazoline; Toxoplasma gondii [Gangjee 2008d]
- 0.000025 mM for 2-amino-6-ethyl-5-[(4-fluorophenyl)sulfanyl]thieno[2,3-d ]pyrimidin-4(3H)-one (pH 7.0, 37°C); Toxoplasma gondii [Gangjee 2009b]
- 0.000025 mM for 6-methyl-5-[3-(3,4,5-trimethoxyphenyl)but-1-yn-1-yl]pyrimidine-2,4-diamine; [Candida] glabrata [Liu 2009]
- 0.0000256 mM for 7-[5-[(2,4-diaminopyrimidin-5-yl)methyl]-2,3-dimethoxyphenyl]hept-6-ynoic acid (pH 7.0); Trypanosoma cruzi [Schormann 2008]
- 0.000027 mM for 2,4-diamino-5-[3-(3,4,5-trimethoxyphenyl)-3-methylbut-1-ynyl]-6-methylpyrimidine; [Candida] glabrata [Liu 2009]
- 0.000027 mM for 2,4-diamino-6-[N-(beta-naphthyl)-N-propylamino]quinazoline; Pneumocystis carinii [Gangjee 2008d]
- 0.000027 mM for 2-amino-5-[(2-chlorophenyl)sulfanyl]-6-ethylthieno[2,3-d ]pyrimidin-4(3H)-one (pH 7.0, 37°C); Toxoplasma gondii [Gangjee 2009b]
- 0.000027 mM for 2-amino-5-[(3,5-dimethoxyphenyl)sulfanyl]-6-ethylthieno[2,3-d ]pyrimidin-4(3H)-one (pH 7.0, 37°C); Escherichia coli [Gangjee 2009b]
- 0.000027 mM for methyl 5-(5-[(2,4-diamino-6-quinazolinyl)methyl]amino-2-methoxyphenoxy) pentanoate (pH 7, 22.6°C); Trypanosoma cruzi [Schormann 2010]
- 0.0000271 mM for 6-[(3,4-dimethoxyanilino)methyl]-2,4-quinazolinediamine (pH 7, 22.6°C); Trypanosoma cruzi [Schormann 2010]
- 0.000028 mM for 2-amino-5-[(2,5-dimethoxyphenyl)sulfanyl]-6-ethylthieno[2,3-d ]pyrimidin-4(3H)-one (pH 7.0, 37°C); Escherichia coli [Gangjee 2009b]
- 0.000028 mM for 2-amino-6-ethyl-5-(2-naphthylthio)thieno[2,3-d ]pyrimidin-4(3H)-one (pH 7.0, 37°C); Escherichia coli [Gangjee 2009b]
- 0.000028 mM for 6-([(2-butoxy-5-propoxyphenyl)amino]methyl)-5-methylpyrido[2,3-d]pyrimidine-2,4-diamine; Mycobacterium tuberculosis [da Cunha 2008]
- 0.000029 mM for 2-amino-5-[(4-bromophenyl)sulfanyl]-6-ethylthieno[2,3-d ]pyrimidin-4(3H)-one (pH 7.0, 37°C); Escherichia coli [Gangjee 2009b]
- 0.00003 mM for 2,4-diamino-5-[(S)-3-(3-methoxy-5-phenylphenyl)but-1-ynyl]-6-methylpyrimidine; Cryptosporidium hominis [Bolstad 2008]
- 0.00003 mM for 5-[3-methoxy-3-(3,4,5-trimethoxyphenyl)prop-1-yn-1-yl]-6-methylpyrimidine-2,4-diamine; [Candida] glabrata [Liu 2009]
- 0.00003 mM for N6-(2,5-dimethoxybenzyl)-N6-methylquinazoline-2,4,6-triamine; Toxoplasma gondii [Gangjee 2008d]
- 0.000031 mM for 2-amino-5-[(4-chlorophenyl)sulfanyl]-6-methylthieno[2,3-d]pyrimidin-4(3H)-one; Toxoplasma gondii [Gangjee 2008c]
- 0.000031 mM for 2-amino-6-ethyl-5-[(4-fluorophenyl)sulfanyl]thieno[2,3-d ]pyrimidin-4(3H)-one (pH 7.0, 37°C); Escherichia coli [Gangjee 2009b]
- 0.000033 mM for 2-amino-5-[(2-chlorophenyl)sulfanyl]-6-ethylthieno[2,3-d ]pyrimidin-4(3H)-one (pH 7.0, 37°C); Escherichia coli [Gangjee 2009b]
- 0.000033 mM for 2-amino-6-ethyl-5-(phenylsulfanyl)thieno[2,3-d]pyrimidin-4(3H)-one (pH 7.0, 37°C); Escherichia coli, Toxoplasma gondii [Gangjee 2009b]
- 0.000033 mM for 2-amino-6-ethyl-5-(pyridin-4-ylsulfanyl)thieno[2,3-d ]pyrimidin-4(3H)-one (pH 7.0, 37°C); Escherichia coli [Gangjee 2009b]
- 0.000033 mM for methotrexate; Toxoplasma gondii [Gangjee 2008c]
- 0.000033 mM for methotrexate (37°C); Toxoplasma gondii [Gangjee 2008b]
- 0.000033 mM for methotrexate (pH 7.0, 37°C); Toxoplasma gondii [Gangjee 2009b]
- 0.000034 mM for 2-amino-6-methyl-5-(pyridin-4-ylsulfanyl)thieno[2,3-d]pyrimidin-4(3H)-one; Toxoplasma gondii [Gangjee 2008c]
- 0.000036 mM for 2,4-diamino-5-[3-(3-methoxy-4-(2-methylphenyl)phenyl)but-1-ynyl]-6-methylpyrimidine; Cryptosporidium hominis [Bolstad 2008]
- 0.000038 mM for 2,4-diamino-6-[N-(2,5-dimethoxybenzyl)-N-propylamino]quinazoline; Pneumocystis carinii [Gangjee 2008d]
- 0.000038 mM for 2-amino-5-[(3,4-dichlorophenyl)sulfanyl]-6-methylthieno[2,3-d]pyrimidin-4(3H)-one; Toxoplasma gondii [Gangjee 2008c]
- 0.000038 mM for 6-methyl-5-[3-(3,4,5-trimethoxyphenyl)but-1-yn-1-yl]pyrimidine-2,4-diamine; Cryptosporidium hominis [Bolstad 2008]
- 0.000039 mM for 2-amino-6-ethyl-5-[(4-nitrophenyl)sulfanyl]thieno[2,3-d]pyrimidin-4(3H)-one (pH 7.0, 37°C); Escherichia coli [Gangjee 2009b]
- 0.000039 mM for 3-(2,4-diamino-6-methylpyrimidin-5-yl)-1-(3,4,5-trimethoxyphenyl)prop-2-yn-1-ol; [Candida] glabrata [Liu 2009]
- 0.00004 mM for methotrexate (pH 10.5, 22°C); Trypanosoma brucei brucei [Tassone 2021]
- 0.000041 mM for methotrexate (wild-type, pH 7.6, 23°C); Homo sapiens [Fossati 2008, Volpato 2007]
- 0.000042 mM for 2,4-diamino-6-[N-(beta-naphthyl)-N-cyclopropyl methylamino]-quinazoline; Pneumocystis carinii [Gangjee 2008d]
- 0.000042 mM for 2-amino-5-[(4-chlorophenyl)sulfanyl]-6-ethylthieno[2,3-d]pyrimidin-4(3H)-one (pH 7.0, 37°C); Escherichia coli [Gangjee 2009b]
- 0.000042 mM for 5-[3-(5-methoxybiphenyl-3-yl)but-1-yn-1-yl]-6-methylpyrimidine-2,4-diamine (pH 7.0, 25°C, wild-type enzyme); Staphylococcus aureus [Frey 2009]
- 0.000042 mM for trimetrexate (37°C); Pneumocystis carinii [Gangjee 2008a]
- 0.000044 mM for 2-amino-6-methyl-5-(2-naphthylsulfanyl)thieno[2,3-d]pyrimidin-4(3H)-one; Toxoplasma gondii [Gangjee 2008c]
- 0.000047 mM for 6-[2-(2,5-dimethoxyphenyl)ethyl]-5-methylpyrido[2,3-d]pyrimidine-2,4-diamine; Mycobacterium avium [Bag 2009]
- 0.000048 mM for 2-amino-5-[(4-fluorophenyl)sulfanyl]-6-methylthieno[2,3-d]pyrimidin-4(3H)-one; Toxoplasma gondii [Gangjee 2008c]
- 0.000048 mM for 5-[3-(2,5-dimethoxyphenyl)prop-1-yn-1-yl]-6-propylpyrimidine-2,4-diamine (pH 7.0, 25°C, wild-type enzyme); Staphylococcus aureus [Frey 2009]
- 0.00005 mM for N7-[1-(1-benzothiophen-3-yl)ethyl]-N7-methylpyrimido[4,5-d]pyrimidine-2,4,7-triamine (pH 7.0, 37°C); Escherichia coli [Banjanac 2009]
- 0.00005 mM for WR99210 (mutant N51I/C59R/S108N/I164L/D187A, pH 7.0); Plasmodium falciparum [Japrung 2007]
- 0.0000515 mM for 6-[[(2,5-diethoxyphenyl)amino]methyl]-5-methylpyrido[2,3-d]pyrimidine-2,4-diamine (pH 7.0); Trypanosoma cruzi [Schormann 2008]
- 0.000054 mM for RAB1; Bacillus anthracis [Bourne 2009]
- 0.000055 mM for N7-methyl-N7-[1-(4-methylnaphthalen-1-yl)ethyl]pyrimido[4,5-d]pyrimidine-2,4,7-triamine (pH 7.0, 37°C); Escherichia coli [Banjanac 2009]
- 0.000056 mM for 2-amino-5-[(2,5-dimethoxyphenyl)sulfanyl]-6-methylthieno[2,3-d]pyrimidin-4(3H)-one; Toxoplasma gondii [Gangjee 2008c]
- 0.000056 mM for 2-amino-6-methyl-5-[(4-nitrophenyl)sulfanyl]thieno[2,3-d]pyrimidin-4(3H)-one; Toxoplasma gondii [Gangjee 2008c]
- 0.000057 mM for 2,4-diamino-5-[3-(3,4,5-trimethoxyphenyl)prop-1-ynyl]-6-ethylpyrimidine (pH 7.0, 25°C); Homo sapiens [Beierlein 2008]
- 0.0000575 mM for methyl 4-[(5-[(2,4-diamino-6-quinazolinyl)methyl]amino-2-methoxyphenoxy) methyl]benzene carboxylate (pH 7, 22.6°C); Trypanosoma cruzi [Schormann 2010]
- 0.000058 mM for 2,4-diamino-5-propyl-6-(1'-naphthylsulfanyl)-7H-pyrrolo[2,3-d]pyrimidine (37°C); Toxoplasma gondii [Gangjee 2008a]
- 0.000058 mM for 5-[3-(5-methoxy[1,1'-biphenyl]-3-yl)but-1-yn-1-yl]-6-methylpyrimidine-2,4-diamine (pH 7.0, 22°C); Klebsiella pneumoniae [Lamb 2014]
- 0.00006 mM for 2,4-diamino-5-propyl-6-arylthio-7H-pyrrolo[2,3-d]pyrimidine (37°C); Rattus norvegicus [Gangjee 2008a]
- 0.00006 mM for WR99210 (mutant N51I/C59R/N108S/I164L, pH 7.0); Plasmodium falciparum [Japrung 2007]
- 0.000061 mM for 4-(5-[(2,4-diamino-6-quinazolinyl)methyl]amino-2-methoxyphenoxy) butanoic acid (pH 7, 22.6°C); Trypanosoma cruzi [Schormann 2010]
- 0.000061 mM for 5-[3-(5-methoxybiphenyl-3-yl)but-1-yn-1-yl]-6-methylpyrimidine-2,4-diamine (pH 7.0, 25°C, wild-type enzyme); Staphylococcus aureus [Frey 2009]
- 0.000064 mM for 2,4-diamino-5-isopropyl-6-(phenylsulfanyl)-7H-pyrrolo[2,3-d]pyrimidine (37°C); Toxoplasma gondii [Gangjee 2008a]
- 0.000064 mM for 2-amino-5-[(3,5-dichlorophenyl)sulfanyl]-6-methylthieno[2,3-d]pyrimidin-4(3H)-one; Toxoplasma gondii [Gangjee 2008c]
- 0.000064 mM for 6-methyl-5-[3-methyl-3-(3,4,5-trimethoxyphenyl)but-1-yn-1-yl]pyrimidine-2,4-diamine (pH 7.0, 25°C, wild-type enzyme); Staphylococcus aureus [Frey 2009]
- 0.000066 mM for N-[4-[(2,4-diamino-5-ethyl-7H-pyrrolo[2,3-d]pyrimidin-6-yl)sulfanyl]benzoyl]glutamic acid (pH and temperature not specified in the publication); Homo sapiens [Garro Martinez 2017]
- 0.000068 mM for 5-[3-(2,5-dimethoxyphenyl)prop-1-yn-1-yl]-6-ethylpyrimidine-2,4-diamine (pH 7.0, 25°C, wild-type enzyme); Staphylococcus aureus [Frey 2009]
- 0.0000683 mM for ethyl 4-(5-[(2,4-diamino-6-quinazolinyl)methyl]amino-2-methoxyphenoxy) butanoate (pH 7.3, 22.6°C); Homo sapiens [Schormann 2010]
- 0.0000686 mM for methotrexate (25°C, recombinant detagged enzyme); Babesia gibsoni [Aboge 2008]
- 0.000073 mM for 5-[3-(5-methoxy-2',6'-dimethylbiphenyl-3-yl)but-1-yn-1-yl]-6-methylpyrimidine-2,4-diamine (pH 7.0, 25°C, wild-type enzyme); Staphylococcus aureus [Frey 2009]
- 0.000073 mM for 5-[3-(5-methoxy-2'-methylbiphenyl-3-yl)but-1-yn-1-yl]-6-methylpyrimidine-2,4-diamine (pH 7.0, 25°C, wild-type enzyme); Staphylococcus aureus [Frey 2009]
- 0.000073 mM for 6-[[(4-chlorophenyl)amino]methyl]pyrido[2,3-d]pyrimidine-2,4-diamine; Mycobacterium avium [Bag 2009]
- 0.000073 mM for N-[4-[2-(2-amino-4-methylquinazolin-6-yl)ethyl]benzoyl]-4-methylideneglutamic acid; Homo sapiens [McGuire 2009]
- 0.000078 mM for N-[4-[(2,4-diamino-5-methyl-furo[2,3-d]pyrimidin-6-yl)-thio]-benzoyl]-L-glutamic acid (37°C, pH not specified in the publication); Pneumocystis carinii [Gangjee 2010]
- 0.00008 mM for pyrimethamine (37°C); Toxoplasma gondii [Gangjee 2008a]
- 0.000084 mM for N6-(2,5-dimethoxybenzyl)-N6-methylpyrido[2,3-d]pyrimidine-2,4,6-triamine; Pneumocystis carinii [Gangjee 2008d]
- 0.0000855 mM for 6-[(3,4-dimethoxyanilino)methyl]-2,4-quinazolinediamine (pH 7.3, 22.6°C); Homo sapiens [Schormann 2010]
- 0.000087 mM for 2-amino-6-ethyl-5-[(4-nitrophenyl)sulfanyl]thieno[2,3-d]pyrimidin-4(3H)-one (pH 7.0, 37°C); Toxoplasma gondii [Gangjee 2009b]
- 0.000087 mM for N6-(2,5-dimethoxybenzyl)-N6-methylquinazoline-2,4,6-triamine; Pneumocystis carinii [Gangjee 2008d]
- 0.00009 mM for pyrimethamine (mutant I51N/C59R/N108S/I164L, pH 7.0); Plasmodium falciparum [Japrung 2007]
- 0.00009 mM for WR99210 (mutant N51I/C59R/S108N/I164L/K96N, pH 7.0); Plasmodium falciparum [Japrung 2007]
- 0.0000935 mM for methyl 5-(5-[(2,4-diamino-6-quinazolinyl)methyl]amino-2-methoxyphenoxy) pentanoate (pH 7.3, 22.6°C); Homo sapiens [Schormann 2010]
- 0.0001 mM for (2-(4-((2,4-diaminopyrimidine-5-yl)methyl)-2,6-dimethoxyphenoxy)-2-oxoethyl)glutamic acid (pH 7, temperature not specified in the publication); Leishmania major [Bibi 2021]
- 0.000103 mM for 1-(4-chlorophenyl)-6-methyl-1,6-dihydro-1,3,5-triazine-2,4-diamine (pH 3.7, 22°C, recombinant enzyme); Trypanosoma brucei brucei [Tassone 2021]
- 0.000108 mM for 6-ethyl-5-[3-[2-methoxy-5-(pyridin-4-yl)phenyl]prop-1-yn-1-yl]pyrimidine-2,4-diamine (pH 7.0, 22°C); Klebsiella pneumoniae [Lamb 2014]
- 0.000109 mM for [amino-(4-[[(amino-thioureido-methyl)-amino]-methyl]-2,5-dimethyl-benzylamino)-methyl]-thiourea (IC50: 109 nM, 0.03 mM 7,8-dihydrofolate); Escherichia coli [Zolli-Juran 2003]
- 0.00011 mM for 5-((10,11-dihydro-5H-dibenzo[b,f]azepin-5-yl)methyl)-pyrimidine-2,4-diamine (37°C, pH not specified in the publication); Mycobacterium avium [Bag 2010]
- 0.00011 mM for 6-([ethyl(phenyl)amino]methyl)pteridine-2,4-diamine (pH 7.0, 37°C); Escherichia coli [Banjanac 2009]
- 0.00011 mM for methotrexate (mutant F31P, pH 7.6, 23°C); Homo sapiens [Volpato 2007]
- 0.00012 mM for 2-amino-4-oxo-6-methyl-5-phenylsulfanylthieno[2,3-d]pyrimidine; Toxoplasma gondii [Gangjee 2008c]
- 0.00012 mM for 6-methyl-5-[3-(3,4,5-trimethoxyphenyl)pent-1-yn-1-yl]pyrimidine-2,4-diamine (pH 7.0, 25°C, wild-type enzyme); Staphylococcus aureus [Frey 2009]
- 0.00012 mM for N-(4-[(2-amino-6-methyl-4-oxo-3,4-dihydro-5H-pyrrolo[3,2-d]pyrimidin-5-yl)methyl]benzoyl)-L-glutamic acid (37°C); Homo sapiens [Gangjee 2008b]
- 0.00013 mM for (2-(4-((2,4-diaminopyrimidine-5-yl)methyl)-2,6-dimethoxyphenoxy)-2-oxoethyl)leucine (pH 7, temperature not specified in the publication); Leishmania major [Bibi 2021]
- 0.00013 mM for 2,4-diamino-5-[3-(2,3-dimethoxyphenyl)prop-1-ynyl]-6-ethylpyrimidine (pH 7.0, 25°C); Homo sapiens [Beierlein 2008]
- 0.00013 mM for trimethoprim (mutant H26Y/Q60K/A77V/V78A/Q81H/Q91S/L100V/E133A/A149T, pH 7.0, 25°C); Streptococcus pneumoniae [Lee 2010]
- 0.000131 mM for 2-[(3-[3-[(2,4-diaminopyrimidin-5-yl)methyl]-4-methoxyphenyl]prop-2-yn-1-yl)oxy]benzoic acid (pH 7.0); Trypanosoma cruzi [Schormann 2008]
- 0.00014 mM for (2-(4-((2,4-diaminopyrimidine-5-yl)methyl)-2,6-dimethoxyphenoxy)-2-oxoethyl)phenylalanine (pH 7, temperature not specified in the publication); Leishmania major [Bibi 2021]
- 0.00014 mM for 5-((10,11-dihydro-5H-dibenzo[b,f]azepin-5-yl)methyl)-pyrimidine-2,4-diamine (37°C, pH not specified in the publication); Toxoplasma gondii [Bag 2010]
- 0.00015 mM for 6-([phenyl(prop-2-en-1-yl)amino]methyl)pteridine-2,4-diamine (pH 7.0, 37°C); Escherichia coli [Banjanac 2009]
- 0.00015 mM for 6-([phenyl(propyl)amino]methyl)pteridine-2,4-diamine (pH 7.0, 37°C); Escherichia coli [Banjanac 2009]
- 0.00015 mM for methotrexate (mutant V115A, pH 7.6, 23°C); Homo sapiens [Fossati 2008]
- 0.00015 mM for N7-[1-(1-benzothiophen-3-yl)ethyl]-N7-ethylpyrimido[4,5-d]pyrimidine-2,4,7-triamine (pH 7.0, 37°C); Escherichia coli [Banjanac 2009]
- 0.00016 mM for 6-ethyl-5-[3-[3-methoxy-5-(pyrimidin-5-yl)phenyl]prop-1-yn-1-yl]pyrimidine-2,4-diamine (pH 7.0, 22°C); Homo sapiens [Lamb 2014]
- 0.00016 mM for N6-(2,5-dimethoxybenzyl)quinazoline-2,4,6-triamine; Toxoplasma gondii [Gangjee 2008d]
- 0.00016 mM for WR99210 (mutant N51I/C59R/S108N/I164L, pH 7.0); Plasmodium falciparum [Japrung 2007]
- 0.00017 mM for 5-[3-(2-methoxybiphenyl-4-yl)but-1-yn-1-yl]-6-methylpyrimidine-2,4-diamine (pH 7.0, 25°C, wild-type enzyme); Staphylococcus aureus [Frey 2009]
- 0.00017 mM for 5-[3-(5-methoxybiphenyl-3-yl)but-1-yn-1-yl]-6-methylpyrimidine-2,4-diamine (pH 7.0, 25°C, mutant F98Y); Staphylococcus aureus [Frey 2009]
- 0.00017 mM for 6-methyl-5-[3-(3,4,5-trimethoxyphenyl)but-1-yn-1-yl]pyrimidine-2,4-diamine (pH 7.0, 25°C, wild-type enzyme); Staphylococcus aureus [Frey 2009]
- 0.00017 mM for pyrimethamine (mutant N51I/C59R/S108N/I164L, pH 7.0); Plasmodium falciparum [Japrung 2007]
- 0.000174 mM for methyl 4-[(5-[(2,4-diamino-6-quinazolinyl)methyl]amino-2-methoxyphenoxy) methyl]benzene carboxylate (pH 7.3, 22.6°C); Homo sapiens [Schormann 2010]
- 0.00018 mM for (2-(4-((2,4-diaminopyrimidine-5-yl)methyl)-2,6-dimethoxyphenoxy)-2-oxoethyl)tryptophan (pH 7, temperature not specified in the publication); Leishmania major [Bibi 2021]
- 0.00018 mM for 2,4-diamino-5-[3-(3-methoxy-5-(4-methoxyphenyl)phenyl)but-1-ynyl]-6-methylpyrimidine; Homo sapiens [Liu 2009]
- 0.00018 mM for 5-[3-(5-methoxy-2',6'-dimethylbiphenyl-3-yl)but-1-yn-1-yl]-6-methylpyrimidine-2,4-diamine (pH 7.0, 25°C, mutant F98Y); Staphylococcus aureus [Frey 2009]
- 0.000183 mM for 3-[(3-[3-[(2,4-diaminopyrimidin-5-yl)methyl]-4-methoxyphenyl]prop-2-yn-1-yl)oxy]benzoic acid (pH 7.0); Trypanosoma cruzi [Schormann 2008]
- 0.000186 mM for 2,4-diamino-5-isopropyl-6-arylthio-7H-pyrrolo[2,3-d]pyrimidine (37°C); Rattus norvegicus [Gangjee 2008a]
- 0.00019 mM for 5-[3-(5-methoxy-2'-methylbiphenyl-3-yl)but-1-yn-1-yl]-6-methylpyrimidine-2,4-diamine (pH 7.0, 25°C, mutant F98Y); Staphylococcus aureus [Frey 2009]
- 0.00019 mM for 5-[3-(5-methoxybiphenyl-3-yl)but-1-yn-1-yl]-6-methylpyrimidine-2,4-diamine (pH 7.0, 25°C, mutant F98Y); Staphylococcus aureus [Frey 2009]
- 0.00019 mM for 6-p-tolyloxy-quinazoline-2,4-diamine (IC50: 190 nM, 0.03 mM 7,8-dihydrofolate); Escherichia coli [Zolli-Juran 2003]
- 0.0002 mM for 2,4-diamino-5-[3-(3,4,5-trimethoxyphenyl)-3-methylbut-1-ynyl]-6-methylpyrimidine; Homo sapiens [Liu 2009]
- 0.0002 mM for 4-([(2,4-diaminopteridin-6-yl)methyl](methyl)amino)benzoic acid (pH 7.0, 37°C); Escherichia coli [Banjanac 2009]
- 0.0002 mM for N-(4-[(2-amino-6-methyl-4-oxo-3,4-dihydrothieno[2,3-d]pyrimidin-5-yl)sulfanyl]benzoyl)-L-glutamic acid; Escherichia coli [Gangjee 2008c]
- 0.0002 mM for N7-ethyl-N7-(1-[tricyclo[4.4.0.02,5]deca-1(10),2(5),6,8-tetraen-7-yl]ethyl)pyrimido[4,5-d]pyrimidine-2,4,7-triamine (pH 7.0, 37°C); Escherichia coli [Banjanac 2009]
- 0.0002 mM for WR99210 (mutant I51N/C59R/N108S/I164L, pH 7.0); Plasmodium falciparum [Japrung 2007]

References:
[Zolli-Juran 2003] Zolli-Juran, M.; Cechetto, J.D.; Hartlen, R.; Daigle, D.M.; Brown, E.D. High throughput screening identifies novel inhibitors of Escherichia coli dihydrofolate reductase that are competitive with dihydrofolate (2003), Bioorg. Med. Chem. Lett., 13, 2493-2496.
[White 2004] White, E.L.; Ross, L.J.; Cunningham, A.; Escuyer, V. Cloning, expression, and characterization of Mycobacterium tuberculosis dihydrofolate reductase (2004), FEMS Microbiol. Lett., 232, 101-105.
[Xu 2003] Xu, Y.; Feller, G.; Gerday, C.; Glansdorff, N. Moritella cold-active dihydrofolate reductase: are there natural limits to optimization of catalytic efficiency at low temperature? (2003), J. Bacteriol., 185, 5519-5526.
[Japrung 2007] Japrung, D.; Leartsakulpanich, U.; Chusacultanachai, S.; Yuthavong, Y. Conflicting requirements of Plasmodium falciparum dihydrofolate reductase mutations conferring resistance to pyrimethamine-WR99210 combination (2007), Antimicrob. Agents Chemother., 51, 4356-4360.
[Fossati 2008] Fossati, E.; Volpato, J.P.; Poulin, L.; Guerrero, V.; Dugas, D.A.; Pelletier, J.N. 2-tier bacterial and in vitro selection of active and methotrexate-resistant variants of human dihydrofolate reductase (2008), J. Biomol. Screen., 13, 504-514.
[da Cunha 2008] da Cunha, E.F.; Ramalho, T.C.; Reynolds, R.C. Binding mode analysis of 2,4-diamino-5-methyl-5-deaza-6-substituted pteridines with Mycobacterium tuberculosis and human dihydrofolate reductases (2008), J. Biomol. Struct. Dyn., 25, 377-385.
[Gangjee 2008a] Gangjee, A.; Jain, H.D.; Queener, S.F.; Kisliuk, R.L. The effect of 5-alkyl modification on the biological activity of pyrrolo[2,3-d]pyrimidine containing classical and nonclassical antifolates as inhibitors of dihydrofolate reductase and as antitumor and/or antiopportunistic infection agents (2008), J. Med. Chem., 51, 4589-4600.
[Gangjee 2008b] Gangjee, A.; Li, W.; Yang, J.; Kisliuk, R.L. Design, synthesis, and biological evaluation of classical and nonclassical 2-amino-4-oxo-5-substituted-6-methylpyrrolo[3,2-d]pyrimidines as dual thymidylate synthase and dihydrofolate reductase inhibitors (2008), J. Med. Chem., 51, 68-76.
[Volpato 2007] Volpato, J.P.; Fossati, E.; Pelletier, J.N. Increasing methotrexate resistance by combination of active-site mutations in human dihydrofolate reductase (2007), J. Mol. Biol., 373, 599-611.
[Schormann 2008] Schormann, N.; Senkovich, O.; Walker, K.; Wright, D.L.; Anderson, A.C.; Rosowsky, A.; Ananthan, S.; Shinkre, B.; Velu, S.; Chattopadhyay, D. Structure-based approach to pharmacophore identification, in silico screening, and three-dimensional quantitative structure-activity relationship studies for inhibitors of Trypanosoma cruzi dihydrofolate reductase function (2008), Proteins, 73, 889-901.
[Aboge 2008] Aboge, G.O.; Jia, H.; Terkawi, M.A.; Goo, Y.K.; Nishikawa, Y.; Sunaga, F.; Namikawa, K.; Tsuji, N.; Igarashi, I.; Suzuki, H.; Fujisaki, K.; Xuan, X. Cloning, expression and characterization of Babesia gibsoni dihydrofolate reductase-thymidylate synthase: inhibitory effect of antifolates on its catalytic activity and the parasite proliferation (2008), Antimicrob. Agents Chemother., 52, 4072-4080.
[Gangjee 2008c] Gangjee, A.; Qiu, Y.; Li, W.; Kisliuk, R.L. Potent dual thymidylate synthase and dihydrofolate reductase inhibitors: classical and nonclassical 2-amino-4-oxo-5-arylthio-substituted-6-methylthieno[2,3-d]pyrimidine antifolates (2008), J. Med. Chem., 51, 5789-5797.
[Bourne 2009] Bourne, C.R.; Bunce, R.A.; Bourne, P.C.; Berlin, K.D.; Barrow, E.W.; Barrow, W.W. Crystal structure of Bacillus anthracis dihydrofolate reductase with the dihydrophthalazine-based trimethoprim derivative RAB1 provides a structural explanation of potency and selectivity (2009), Antimicrob. Agents Chemother., 53, 3065-3073.
[McGuire 2009] McGuire, J.J.; Haile, W.H. Metabolism-blocked antifolates as potential anti-rheumatoid arthritis agents: 4-amino-4-deoxy-5,8,10-trideazapteroyl-D,L-4-methyleneglutamic acid (CH-1504) and its analogs (2009), Biochem. Pharmacol., 77, 1161-1172.
[Liu 2009] Liu, J.; Bolstad, D.B.; Smith, A.E.; Priestley, N.D.; Wright, D.L.; Anderson, A.C. Probing the active site of Candida glabrata dihydrofolate reductase with high resolution crystal structures and the synthesis of new inhibitors (2009), Chem. Biol. Drug Des., 73, 62-74.
[Banjanac 2009] Banjanac, M.; Tatic, I.; Ivezic, Z.; Tomic, S.; Dumic, J. Pyrimido-pyrimidines: A novel class of dihydrofolate reductase inhibitors (2009), Food Technol. Biotechnol., 47, 236-245.
[Gangjee 2008d] Gangjee, A.; Adair, O.O.; Pagley, M.; Queener, S.F. N9-substituted 2,4-diaminoquinazolines: synthesis and biological evaluation of lipophilic inhibitors of Pneumocystis carinii and Toxoplasma gondii dihydrofolate reductase (2008), J. Med. Chem., 51, 6195-6200.
[Bolstad 2008] Bolstad, D.B.; Bolstad, E.S.; Frey, K.M.; Wright, D.L.; Anderson, A.C. Structure-based approach to the development of potent and selective inhibitors of dihydrofolate reductase from Cryptosporidium (2008), J. Med. Chem., 51, 6839-6852.
[Beierlein 2008] Beierlein, J.M.; Frey, K.M.; Bolstad, D.B.; Pelphrey, P.M.; Joska, T.M.; Smith, A.E.; Priestley, N.D.; Wright, D.L.; Anderson, A.C. Synthetic and crystallographic studies of a new inhibitor series targeting Bacillus anthracis dihydrofolate reductase (2008), J. Med. Chem., 51, 7532-7540.
[Gangjee 2009b] Gangjee, A.; Li, W.; Kisliuk, R.L.; Cody, V.; Pace, J.; Piraino, J.; Makin, J. Design, synthesis, and X-ray crystal structure of classical and nonclassical 2-amino-4-oxo-5-substituted-6-ethylthieno[2,3-d]pyrimidines as dual thymidylate synthase and dihydrofolate reductase inhibitors and as potential antitumor agents (2009), J. Med. Chem., 52, 4892-4902.
[Frey 2009] Frey, K.M.; Liu, J.; Lombardo, M.N.; Bolstad, D.B.; Wright, D.L.; Anderson, A.C. Crystal structures of wild-type and mutant methicillin-resistant Staphylococcus aureus dihydrofolate reductase reveal an alternate conformation of NADPH that may be linked to trimethoprim resistance (2009), J. Mol. Biol., 387, 1298-1308.
[Bag 2009] Bag, S.; Tawari, N.; Degani, M. Insight into inhibitory activity of mycobacterial dihydrofolate reductase inhibitors by in-silico molecular modeling approaches (2009), QSAR Comb. Sci., 28, 296-311.
[Lee 2010] Lee, J.; Yennawar, N.H.; Gam, J.; Benkovic, S.J. Kinetic and structural characterization of dihydrofolate reductase from Streptococcus pneumoniae (2010), Biochemistry, 49, 195-206.
[Bag 2010] Bag, S.; Tawari, N.R.; Degani, M.S.; Queener, S.F. Design, synthesis, biological evaluation and computational investigation of novel inhibitors of dihydrofolate reductase of opportunistic pathogens (2010), Bioorg. Med. Chem., 18, 3187-3197.
[Schormann 2010] Schormann, N.; Velu, S.E.; Murugesan, S.; Senkovich, O.; Walker, K.; Chenna, B.C.; Shinkre, B.; Desai, A.; Chattopadhyay, D. Synthesis and characterization of potent inhibitors of Trypanosoma cruzi dihydrofolate reductase (2010), Bioorg. Med. Chem., 18, 4056-4066.
[Gangjee 2010] Gangjee, A.; Jain, H.D.; Phan, J.; Guo, X.; Queener, S.F.; Kisliuk, R.L. 2,4-Diamino-5-methyl-6-substituted arylthio-furo[2,3-d]pyrimidines as novel classical and nonclassical antifolates as potential dual thymidylate synthase and dihydrofolate reductase inhibitors (2010), Bioorg. Med. Chem., 18, 953-961.
[Lamb 2014] Lamb, K.M.; Lombardo, M.N.; Alverson, J.; Priestley, N.D.; Wright, D.L.; Anderson, A.C. Crystal structures of Klebsiella pneumoniae dihydrofolate reductase bound to propargyl-linked antifolates reveal features for potency and selectivity (2014), Antimicrob. Agents Chemother., 58, 7484-7491 .
[Garro Martinez 2017] Garro Martinez, J.; Andrada, M.; Vega-Hissi, E.; Garibotto, F.; Nogueras, M.; Rodri­guez, R.; Cobo, J.; Enriz, R.; Estrada, M. Dihydrofolate reductase inhibitors a quantitative structure-activity relationship study using 2D-QSAR and 3D-QSAR methods (2017), Med. Chem. Res., 26, 247-261 .
[Perez-Abraham 2016] Perez-Abraham, R.; Sanchez, K.; Alfonso, M.; Gubler, U.; Siekierka, J.; Goodey, N. Expression, purification and enzymatic characterization of Brugia malayi dihydrofolate reductase (2016), Protein Expr. Purif., 128, 81-85 .
[Bibi 2021] Bibi, M.; Qureshi, N.; Sadiq, A.; Farooq, U.; Hassan, A.; Shaheen, N.; Asghar, I.; Umer, D.; Ullah, A.; Khan, F.; Salman, M.; Bibi, A.; Rashid, U. Exploring the ability of dihydropyrimidine-5-carboxamide and 5-benzyl-2,4-diaminopyrimidine-based analogues for the selective inhibition of L. major dihydrofolate reductase (2021), Eur. J. Med. Chem., 210, 112986 .
[Tassone 2021] Tassone, G.; Landi, G.; Linciano, P.; Francesconi, V.; Tonelli, M.; Tagliazucchi, L.; Costi, M.P.; Mangani, S.; Pozzi, C. Evidence of pyrimethamine and cycloguanil analogues as dual inhibitors of Trypanosoma brucei pteridine reductase and dihydrofolate reductase (2021), Pharmaceuticals, 14, 636 .
[Tobias 2018] Tobias, A.M.; Toska, D.; Lange, K.; Eck, T.; Bhat, R.; Janson, C.A.; Rotella, D.P.; Gubler, U.; Goodey, N.M. Expression, purification, and inhibition profile of dihydrofolate reductase from the filarial nematode Wuchereria bancrofti (2018), PLoS ONE, 13, e0197173 .